MNXR161908: Phospholipid: diacylglycerol acyltransferase (16:0/20:5(5Z,8Z,11Z,14Z,17Z)/22:6(4Z,7Z,10Z,13Z,16Z,19Z))

Reaction: 1,2-Diacyl-sn-glycerol(16:0/20:5(5Z,8Z,11Z,14Z,17Z)) (MNXM1091517) + Phosphatidylethanolamine(16:0/22:6(4Z,7Z,10Z,13Z,16Z,19Z)) (MNXM1093854) = Triacylglycerol (16:0/20:5(5Z,8Z,11Z,14Z,17Z)/22:6(4Z,7Z,10Z,13Z,16Z,19Z)) (MNXM1094185) + 1-hexadecanoyl-sn-glycero-3-phosphoethanolamine (MNXM32511)
Not balanced or not checked.

The same reaction in each source database:
- BiGG PLDAGAT_PALM_EPA_DHA_PE_10_c (Phospholipid: diacylglycerol acyltransferase (16:0/20:5(5Z,8Z,11Z,14Z,17Z)/22:6(4Z,7Z,10Z,13Z,16Z,19Z))): 1-Acyl-sn-glycero-3-phosphoethanolamine (n-C16:0) + Triacylglycerol (16:0/20:5(5Z,8Z,11Z,14Z,17Z)/22:6(4Z,7Z,10Z,13Z,16Z,19Z)) = 1,2-Diacyl-sn-glycerol(16:0/20:5(5Z,8Z,11Z,14Z,17Z)) + Phosphatidylethanolamine(16:0/22:6(4Z,7Z,10Z,13Z,16Z,19Z))
